phosphatidylserine (Saureus) (cpd16093) in ModelSEED biochemistry

BiGG ps_EC, ps_HP, ps_SA

Formed in:
- L-Serine + 0.02 CDPdiacylglycerol (Saureus) <=> CMP + H+ + 0.02 phosphatidylserine (Saureus) (rxn10880)
Consumed in:
- H+ + 0.02 phosphatidylserine (Saureus) <=> CO2 + 0.02 Phosphatidylethanolamine (Saureus) (rxn10879)